# LysR regulon

Organism: Enterobacter sp. 638
Source: RegPrecise 3
Regulator type: Transcription factor
Size: 2 genes in 2 operons
Method: comparative genomics reconstruction; positions are relative to the first gene's start codon

Regulated operons:
Operon lysA
  Site: CATATCATTTTTGCATAG at -96 (score 5)
  lysA (Ent638_3284): Diaminopimelate decarboxylase (EC 4.1.1.20)
Operon lysR
  Site: CTATGCAAAAATGATATG at -43 (score 5)
  lysR (Ent638_3285): Transcriptional activator protein LysR

Biological process: Lysine biosynthesis
Effector: LL-2,6-Diaminopimelate
Regulator family: LysR
Regulator locus tag: Ent638_3285
Regulog: LysR - Enterobacteriales
